Organism: Bacillus cereus (strain ZK / E33L)

Member: Phosphomethylpyrimidine synthase, gene thiC (BCE33L4920), UniProt Q631C7, EC 4.1.99.17
  5-amino-1-(5-phospho-beta-D-ribosyl)imidazole + S-adenosyl-L-methionine = 4-amino-2-methyl-5-(phosphooxymethyl)pyrimidine + CO + 5'-deoxyadenosine + formate + L-methionine + 3 H(+) [RHEA:24840]
  Cofactors: [4Fe-4S] cluster
  Function: Catalyzes the synthesis of the hydroxymethylpyrimidine phosphate (HMP-P) moiety of thiamine from aminoimidazole ribotide (AIR) in a radical S-adenosyl-L-methionine (SAM)-dependent reaction.
  Evidence for the pathway: by sequence model
Member: Thiazole synthase, gene thiG (BCE33L0642), UniProt Q63FR5, EC 2.8.1.10
  [ThiS sulfur-carrier protein]-C-terminal-Gly-aminoethanethioate + 2-iminoacetate + 1-deoxy-D-xylulose 5-phosphate = [ThiS sulfur-carrier protein]-C-terminal Gly-Gly + 2-[(2R,5Z)-2-carboxy-4-methylthiazol-5(2H)-ylidene]ethyl phosphate + 2 H2O + H(+) [RHEA:26297]
  Location: Cytoplasm
  Function: Catalyzes the rearrangement of 1-deoxy-D-xylulose 5-phosphate (DXP) to produce the thiazole phosphate moiety of thiamine. Sulfur is provided by the thiocarboxylate moiety of the carrier protein ThiS. In vitro, sulfur can be provided by H(2)S.
  Evidence for the pathway: by sequence model
Member: Probable tRNA sulfurtransferase, gene thiI (BCE33L4391), UniProt Q633E8, EC 2.8.1.4
  [ThiI sulfur-carrier protein]-S-sulfanyl-L-cysteine + a uridine in tRNA + 2 reduced [2Fe-2S]-[ferredoxin] + ATP + H(+) = [ThiI sulfur-carrier protein]-L-cysteine + a 4-thiouridine in tRNA + 2 oxidized [2Fe-2S]-[ferredoxin] + AMP + diphosphate [RHEA:24176]
  [ThiS sulfur-carrier protein]-C-terminal Gly-Gly-AMP + S-sulfanyl-L-cysteinyl-[cysteine desulfurase] + AH2 = [ThiS sulfur-carrier protein]-C-terminal-Gly-aminoethanethioate + L-cysteinyl-[cysteine desulfurase] + A + AMP + 2 H(+) [RHEA:43340]
  Location: Cytoplasm
  Evidence for the pathway: by sequence model

Sub-pathway: 4-methyl-5-(2-phosphoethyl)-thiazole from 5-(2-hydroxyethyl)-4-methylthiazole
Step 1 of 1: Hydroxyethylthiazole kinase, gene thiM (BCE33L0348), UniProt Q63GK4, EC 2.7.1.50
  5-(2-hydroxyethyl)-4-methylthiazole + ATP = 4-methyl-5-(2-phosphooxyethyl)-thiazole + ADP + H(+) [RHEA:24212]
  Cofactors: Mg(2+)
  Function: Catalyzes the phosphorylation of the hydroxyl group of 4-methyl-5-beta-hydroxyethylthiazole (THZ).
  Evidence for the pathway: by sequence model

Sub-pathway: thiamine phosphate from 4-amino-2-methyl-5-diphosphomethylpyrimidine and 4-methyl-5-(2-phosphoethyl)-thiazole
Step 1 of 1: Thiamine-phosphate synthase, gene thiE (BCE33L0349), UniProt Q63GK3, EC 2.5.1.3
  2-[(2R,5Z)-2-carboxy-4-methylthiazol-5(2H)-ylidene]ethyl phosphate + 4-amino-2-methyl-5-(diphosphooxymethyl)pyrimidine + 2 H(+) = thiamine phosphate + CO2 + diphosphate [RHEA:47844]
  2-(2-carboxy-4-methylthiazol-5-yl)ethyl phosphate + 4-amino-2-methyl-5-(diphosphooxymethyl)pyrimidine + 2 H(+) = thiamine phosphate + CO2 + diphosphate [RHEA:47848]
  4-methyl-5-(2-phosphooxyethyl)-thiazole + 4-amino-2-methyl-5-(diphosphooxymethyl)pyrimidine + H(+) = thiamine phosphate + diphosphate [RHEA:22328]
  Cofactors: Mg(2+)
  Evidence for the pathway: by sequence model

Pathway: thiamine diphosphate biosynthesis (cofactor biosynthesis) in Bacillus cereus (strain ZK / E33L).
